Ortholog: neurofilament heavy polypeptide
KEGG ortholog K04574
Symbol: NEFH, NF-H

## Pathways
* Amyotrophic lateral sclerosis (map05014)
* Pathways of neurodegeneration - multiple diseases (map05022)

## Diseases
* Amyotrophic lateral sclerosis (ALS) (H00058)
* Charcot-Marie-Tooth disease (H00264)

## Functional classification
* KEGG Orthology (KO) > Brite Hierarchies > Protein families: signaling and cellular processes > Cytoskeleton proteins
* Cytoskeleton proteins > Eukaryotic cytoskeleton proteins > Intermediate filaments > Intermediate filaments > Type IV

## Genes in model organisms
* Homo sapiens (human): NEFH
* Mus musculus (house mouse): Nefh
* Rattus norvegicus (rat): Nefh

## References
* Mukai H et al. PKN associates and phosphorylates the head-rod domain of neurofilament protein. J Biol Chem 271:9816-22 (1996) PMID:8621664
